Curated chemical-gene interactions, Comparative Toxicogenomics Database
Organism: Homo sapiens

Interactions in context:
- [MPO protein co-treated with Hydrogen Peroxide co-treated with 5,5-dimethyl-1-pyrroline-1-oxide] results in increased metabolism of the compound (PMID 20199096)
- [[MPO protein co-treated with Hydrogen Peroxide co-treated with 5,5-dimethyl-1-pyrroline-1-oxide] results in increased metabolism of the compound] which results in increased expression of MPO protein modified form (PMID 20199096)

Compound: 4-toluidine (MeSH C029370)
